Alcohols (cpd22318) in ModelSEED biochemistry

formula HOR, charge 0; SMILES *O

MetaCyc Alcohols

Formed in:
- Alkyl-Hydro-Peroxides + 2 PROT-CYS <=> H2O + Alcohols + Protein-Disulfides (rxn17048, EC 1.11.1.15)
- H2O + 2-Deoxy-alpha-D-glucoside <=> 2-Deoxy-D-glucose + Alcohols (rxn17385, EC 3.2.1.112)
- H2O + Alpha-D-Glucuronides <=> Alcohols + GLUCURONATE (rxn17918, EC 3.2.1.139)
- H2O + beta-Primeveroside <=> beta-Primeverose + Alcohols (rxn17927, EC 3.2.1.149)
- H2O + 6-Phospho-b-D-galactosides <=> 6-Phospho-D-galactose + Alcohols (rxn18993, EC 3.2.1.85)
- H2O + Acetic-Esters <=> Acetate + H+ + Alcohols (rxn19032, EC 3.1.1.6)
- H2O + Orthophosphoric-Monoesters <=> Phosphate + H+ + Alcohols (rxn19037, EC 3.1.3.1, 3.1.3.2)
- H2O + alpha-Amino acid ester <=> H+ + Alcohols + Alpha-Amino-Acids (rxn19145, EC 3.1.1.43)
- H2O + alpha-L-Fucoside <=> L-Fucose + Alcohols (rxn19147, EC 3.2.1.51)
- H2O + Beta-D-Glucuronides <=> Alcohols + GLUCURONATE (rxn19229, EC 3.2.1.31)
- H2O + Beta-L-arabinosides <=> Alcohols + L-ARABINOSE (rxn19230, EC 3.2.1.88)
- H2O + Carboxylic-esters <=> Alcohols + Carboxylates (rxn19254, EC 3.1.1.1)
- H2O + N5-ACYL-L-ORNITHINE-ESTER <=> H+ + Alcohols + N5-ACYL-L-ORNITHINE (rxn19741, EC 3.1.1.48)
- H2O + Glycerophosphodiesters <=> H+ + Glycerol-3-phosphate + Alcohols (rxn19868, EC 3.1.4.46)
- 18-Hydroxyoleate + A-LIPID-HYDROPEROXIDE <=> 9,10-Epoxy-18-hydroxystearate + Alcohols (rxn20994, EC 1.11.-.-)
- H2O2 + H+ + RH <=> H2O + Alcohols (rxn22165, EC 1.11.2.1)
- H+ + Alkyl-Hydro-Peroxides + RH <=> 2 Alcohols (rxn22167, EC 1.11.2.3)
- H2O + 2 O2 + RH <=> H+ + 2 O2- + Alcohols (rxn23046, EC 1.17.3.2)
- Oleate + A-LIPID-HYDROPEROXIDE <=> cis-9,10-Epoxystearic acid + Alcohols (rxn25849, EC 1.11.-.-)
- Alkyl-Hydro-Peroxides + Red-Thioredoxin <=> H2O + Alcohols + Ox-Thioredoxin (rxn26351, EC 1.11.1.15)
- O2 + RH + Reduced-Flavoproteins <=> H2O + Alcohols + Oxidized-Flavoproteins (rxn27421, EC 1.14.14.1)
- H2O + Beta-D-Glucuronides <=> Glucuronate + Alcohols (rxn41462, EC 3.2.1.31)
- H2O + N-Acetyl-beta-D-Hexosaminides <=> Alcohols + N-acetyl-beta-D-hexosamines (rxn41480, EC 3.2.1.52)
- H2O + Galactosyl-fucosyl-galactosyl-R <=> Alcohols + alpha-D-galactosyl-(1->3)-[alpha-L-fucosyl(1->2)]-D-galactose (rxn42204, EC 3.2.1.102)
- H2O2 + H+ + RH <=> H2O + Alcohols (rxn42552, EC 1.11.2.1)
- H2O + 2 O2 + RH <=> H+ + 2 O2- + Alcohols (rxn43084)
- H2O + Acetic ester <=> Acetate + H+ + Alcohols (rxn43136)
- H2O + Beta-L-arabinosides <=> Alcohols + beta-L-arabinopyranose (rxn43690, EC 3.2.1.88)
- O2 + RH + Reduced flavin <=> H2O + Flavin + Alcohols (rxn45471)
- H+ + RH + Alkyl-Hydro-Peroxides <=> 2 Alcohols (rxn45474)
- LACT + Alpha-D-Galactosides <=> Alcohols + alpha-D-Galp-(1->4)-beta-D-Galp-(1->4)-D-Glcp (rxn45761)
- H2O + 2-Deoxy-alpha-D-glucoside <=> Alcohols + 2-deoxy-alpha-D-glucose (rxn46420, EC 3.2.1.112)
- H2O + N-Acetyl-alpha-D-galactosaminyl-(1,3)-[alpha-L-fucosyl-(1,2)]-D- galactoside <=> Alcohols + N-acetyl-alpha-D-galactosaminyl-(1,3)-[alpha-L-fucosyl-(1,2)]-D-galactose (rxn46650)
- N-ACETYLNEURAMINATE-GLYCOSIDES <=> 2,7-Anhydro-alpha-N-acetylneuraminic acid + Alcohols (rxn46938, EC 4.2.2.15)
- H2O + Alpha-D-Glucuronides <=> Glucuronate + Alcohols (rxn47858)
- Alkyl-Hydro-Peroxides + a [2-Cys peroxiredoxin] with reduced L-cysteine residues <=> Alcohols + a [2-Cys peroxiredoxin] with hydroxylated L-cysteine (rxn57067)
- H2O + H+ + an N-methyl carbamate ester <=> CO2 + Methanamine + Alcohols (rxn57101)
- 2 GSH + Alkyl-Hydro-Peroxides <=> H2O + Alcohols (rxn58476)
- Alkyl-Hydro-Peroxides + Dihydro-Lipoyl-Proteins <=> H2O + Alcohols + Lipoyl-Protein-N6-lipoyllysine (rxn58505)
- Alkyl-Hydro-Peroxides + Red-Glutaredoxins <=> H2O + Alcohols + Ox-Glutaredoxins (rxn58883)
- Alkyl-Hydro-Peroxides + L-Cysteine-Desulfurases <=> Alcohols + peroxiredoxin-(S-hydroxycysteine) (rxn59019)
- H2O + Primary-Alkyl-Sulfate-Esters <=> Sulfate + H+ + Alcohols (rxn59653)
- Alkyl-Hydro-Peroxides + DsrC-L-Cysteine <=> H2O + H+ + Alcohols + DsrC-disulfide-form (rxn60569)
Consumed in:
- trans-Cinnamoyl beta-D-glucoside + Alcohols <=> beta-D-Glucose + Alkyl cinnamate (rxn17461, EC 2.3.1.152)
- Alcohols + NAD-P-OR-NOP <=> H+ + Aldehydes + NADH-P-OR-NOP (rxn19088, EC 1.1.1.71)
- NADP + Alcohols <=> NADPH + H+ + Aldehydes (rxn19096, EC 1.1.1.2)
- Acetyl-CoA + Alcohols <=> CoA + Acetic-Esters (rxn19097, EC 2.3.1.84)
- 3-phosphoadenylylsulfate + Alcohols <=> Adenosine 3-5-bisphosphate + H+ + Organo-Sulfates (rxn19109, EC 2.8.2.2)
- H2O + NAD + Alcohols <=> NADH + H+ + Alkyl-Hydro-Peroxides (rxn20719, EC 1.8.1.-)
- NAD + Alcohols <=> NADH + H+ + Aldehydes-Or-Ketones (rxn27699, EC 1.1.1.1)
- trans-Cinnamoyl beta-D-glucoside + Alcohols <=> D-Glucose + Alkyl cinnamate (rxn46044, EC 2.3.1.152)
- Acetyl-CoA + Alcohols <=> CoA + Acetic ester (rxn46185)